Zfp830 (MGI:MGI:1914233)
Organism: Mus musculus
Type: Gene Ontology causal activity model

Annotated activities:
- Zfp830 acts causally upstream of or within chromosome organization [mutant phenotype: PMID 23213458]
- Zfp830 acts causally upstream of or within blastocyst growth [mutant phenotype: PMID 15988037]
- Zfp830 acts causally upstream of or within mitotic cell cycle (occurs in crypt of lieberkuhn; occurs in intestinal crypt stem cell) [mutant phenotype: PMID 23213458]
- Zfp830 acts causally upstream of or within nuclear DNA replication (occurs in fibroblast) [mutant phenotype: PMID 21191184]
- Zfp830 has no recorded molecular function [no data found: GO_REF:0000015]
- Zfp830 acts causally upstream of or within intestinal epithelial structure maintenance (occurs in intestine epithelium) [mutant phenotype: PMID 23213458]
- Zfp830 acts causally upstream of or within mitotic cell cycle (occurs in extraembryonic component; occurs in early embryonic cell (metazoa)) [mutant phenotype: PMID 15988037]
- Zfp830 acts causally upstream of or within mitotic cell cycle (occurs in early embryonic cell (metazoa); occurs in embryo) [mutant phenotype: PMID 15988037]
- Zfp830 acts causally upstream of or within mitotic DNA damage checkpoint signaling (occurs in crypt of lieberkuhn) [mutant phenotype: PMID 23213458]
Other statements:
- Zfp830 (located in nuclear speck (part of fibroblast)) [direct assay: PMID 21191184]
- Zfp830 (located in nucleus (part of embryo; part of blastoderm cell)) [direct assay: PMID 15988037]
- Zfp830 (located in nucleus (part of intestine epithelium; part of intestinal epithelial cell)) [direct assay: PMID 23213458]